Pathway figure: Research progress on RNA−binding proteins in breast cancer
Paper: Research progress on RNA−binding proteins in breast cancer. Ying Chen, et al. Front Oncol. 2022;12:974523. PMC9433872, F4

Caption: The regulatory mechanism of QKI in breast cancer. QKI can directly combine with RASA1 mRNA to enhance its expression and reduce the phosphorylation of MAPK signaling pathway, thus inhibiting the activation of MAPK pathway and proliferation of breast cancer cells. QKI can directly bind to 3’UTR of FoxO1, reduce its mRNA stability, and regulate cell cycle and apoptosis. LncRNA TPT1-AS1 can act as a ceRNA of miR-330-3p to up regulate QKI expression, thus inhibiting the proliferation, migration, and invasion of breast cancer cells. Arrows indicate activation and blunted lines indicate inhibition.
